Candidate Drosophila melanogaster genes, from OCR of the figure and alias matching: Mbs, us, fb, CR, mb

Caption: A model of memory retrieval processing of cross-modal SP. A, The procedure of cross-modal SP. B, A schematic representation of hypothetical associations that could be formed for memory retrieval processing of cross-modal SP. The solid arrows indicate the pathway of the former model for CS1 memory retrieval; the dashed arrow represents another hypothetical pathway for CS1 memory retrieval. C, Anatomical representation of unimodal memory retrieval. Separated neural structures for olfactory and visual elevation memory retrieval: the α/β and γ lobes of MBs are necessary for olfactory memory retrieval; F5 is necessary for elevation memory retrieval. D, A model of a circuit for memory retrieval of cross-modal SP. Two memory traces are formed after CS2 conditioning, each of which can be retrieved independently. The two pathways could correspond through the olfaction–vision association, which may require the α/β lobes of MBs. CR, Conditioned response; FB, fan-shaped body.
Paper: Parallel Pathways for Cross-Modal Memory Retrieval in Drosophila. Xiaonan Zhang, et al. J Neurosci. 2013 May 15;33(20):8784-8793. PMC6618838, F6
Pathway figure: A model of memory retrieval processing of cross-modal SP
